IAA-CoA (cpd28734) in ModelSEED biochemistry

formula C31H51N8O17P3S, charge 0, mass 932.769

Synonyms: indole-3-acetyl-CoA; indole-3-acetyl-coenzyme A

Formed in:
- CoA + 8 H+ + 3-keto-indole-3-butyryl-CoA <=> Acetyl-CoA + IAA-CoA (rxn28501, EC 2.3.1.-)
Consumed in:
- H2O + IAA-CoA <=> CoA + 13 H+ + Indoleacetate (rxn28502, EC 3.1.2.-)